An enzyme

## Reaction
- neomycin C + 2-oxoglutarate = 6'''-deamino-6'''-oxoneomycin C + L-glutamate

## Reactions in KEGG
- Neomycin C + 2-Oxoglutarate <=> 6'''-Deamino-6'''-oxoneomycin C + L-Glutamate (R08903)

## Substrates
- neomycin C; 2-oxoglutarate

## Products
- 6'''-deamino-6'''-oxoneomycin C; L-glutamate

## Pathways
- Neomycin, kanamycin and gentamicin biosynthesis (map00524)
- Biosynthesis of secondary metabolites (map01110)

This enzyme is neomycin C transaminase.
EC 2.6.1.95
Class: Transferases > Transferring nitrogenous groups > Transaminases
Systematic name: 2-oxoglutarate:neomycin C aminotransferase
Also called: neoN (gene name)

## Comment
- The reaction occurs in vivo in the opposite direction. Involved in the biosynthetic pathway of aminoglycoside antibiotics of the neomycin family. Works in combination with EC 1.1.3.44, 6'''-hydroxyneomycin C oxidase, to replace the 6'''-hydroxy group of 6'''-deamino-6'''-hydroxyneomycin C with an amino group. The enzyme, characterized from the bacterium Streptomyces fradiae, can also catalyse EC 2.6.1.93, neamine transaminase.

## Orthologs
- neamine transaminase / neomycin C transaminase (neoN, K20567)

## History
- EC 2.6.1.95 created 2012

## References
- Huang F et al. Elaboration of neosamine rings in the biosynthesis of neomycin and butirosin. Chembiochem 8:283-8 (2007) PMID:17206729
- Clausnitzer D et al. The oxidoreductases LivQ and NeoQ are responsible for the different 6'-modifications in the aminoglycosides lividomycin and neomycin. J Appl Microbiol 111:642-51 (2011) PMID:21689223
